Pathway figure: Simplified model illustrating the effect of heat stress on H2O2 production and associated oxidation of the cytosol and nucleus on the regulation of gene expression
Paper: Heat-Induced Oxidation of the Nuclei and Cytosol. Richa Babbar, et al. Front Plant Sci. 2020;11:617779. PMC7835529, F11

Caption: Simplified model illustrating the effect of heat stress on H2O2 production and associated oxidation of the cytosol and nucleus on the regulation of gene expression. The levels of transcripts encoding apoplastic H2O2 producing enzymes such as the Respiratory Burst Homologs (RBOH) and cell wall peroxidases were decreased in response to heat, as were transcripts encoding ascorbate oxidase (AO), which catalyzes the first step of the ascorbate degradation pathway. Heat increases the production of H2O2 in chloroplasts and mitchondria leading to oxidation of the cytosol and nucleus. This oxidation causes a highly specific expression of antioxidant genes such as APX2 that are important in the regulation of signal transduction, as well as heat shock factors (HSF) that regulate heat shock-induced signaling process. Transcription is also rapidly regulated by epigenetic factors such as histone methyltransferases (HMT) and histone acetyltransferases (HAT) as well as by the production of microRNAs (miRNA) and long non-coding RNA (lncRNA).
